(2E,4E,6E)-2,6-Dimethylocta-2,4,6-trienedial (cpd20976) in ModelSEED biochemistry

formula C10H12O2, charge 0, mass 164.0; SMILES C/C(C=O)=C\C=C\C(C)=C\C=O; InChIKey PPJGVKZRXCHMCC-LNFQZQFXSA-N

Synonyms: apo-8',15-apo-carotene-dial

KEGG C19729; MetaCyc CPD-12762; ChEBI 53155

Formed in:
- O2 + all-trans-8'-Apo-beta-carotenal => Retinal + (2E,4E,6E)-2,6-Dimethylocta-2,4,6-trienedial (rxn16443, EC 1.13.11.75, 1.14.99.41)
- O2 + 3beta-hydroxy-8'-apo-beta-carotenal => all-trans-3-Hydroxyretinal + (2E,4E,6E)-2,6-Dimethylocta-2,4,6-trienedial (rxn49770)